Reaction: Periplasmic O antigen group O:52 polysaccharide with a long chain length (25 repeat units) (MNXM1092367) + 24 undecaprenyl diphosphate (MNXM1364680) = 25 Periplasmic O antigen group O:52 repeat unit on undecaprenyl diphosphate carrier (MNXM1094383)
Not balanced or not checked.
Compounds:
- Periplasmic O antigen group O:52 polysaccharide with a long chain length (25 repeat units) (MNXM1092367; biggM:OA52__L)
- undecaprenyl diphosphate (MNXM1364680; chebi:53042), C55H92O7P2, charge 0, SMILES CC(C)=CCCC(C)=CCCC(C)=CCCC(C)=CCCC(C)=CCCC(C)=CCCC(C)=CCCC(C)=CCCC(C)=CCCC(C)=CCCC(C)=CCOP(=O)(O)OP(=O)(O)O
- Periplasmic O antigen group O:52 repeat unit on undecaprenyl diphosphate carrier (MNXM1094383; biggM:udcdpglcnac_b1_3_gal_a1_4_glcnac_b1_4_gal_b1_4_rib)

The same reaction in each source database:
- BiGG: 24 Undecaprenyl diphosphate + Periplasmic O antigen group O:52 polysaccharide with a long chain length (25 repeat units) = 25 Periplasmic O antigen group O:52 repeat unit on undecaprenyl diphosphate carrier

Names: O-antigen group O:52 polymerase yielding a long O antigen chain length (25 repeat units)

Source identifiers: BiGG OA52PL
MetaNetX MNXR160015
